Pathway figure: Schematic diagram that depicts platelet-induced estrogen biosynthesis in endometriosis
Paper: Platelets induce increased estrogen production through NF-κB and TGF-β1 signaling pathways in endometriotic stromal cells. Qiuming Qi, et al. Sci Rep. 2020;10:1281. PMC6987096, F8
Text mining of the figure suggests these Homo sapiens genes: DUSP2, CRTC2, USF2, HSD3B2

Caption: A schematic diagram that depicts platelet-induced estrogen biosynthesis in endometriosis. Activated platelets induce the activation of the NF-κB signaling pathway and TGF-β1/Smad3 signaling pathway in endometriotic lesions. The two signaling pathways regulate several genes coding for hypoxia and inflammatory molecules, such as HIF-1α, COX-2 and VEGF–, which are upregulated after platelets treatment in HESCs. Activated platelets induce hypoxia in endometriotic lesions as shown by elevated expression of HIF-1α and VEGF. Increased HIF-1α accumulation results in DUSP2 down-regulation, which results in prolonged activation of ERK and p38 MAPK and increased COX-2 expression in endometriotic stromal cells, as well as increased ERβ expression which can also be induced by activated platelets. The COX-2 overexpression leads to increased production of PGE2 in endometriosis, further favor E2synthesis in HESCs. High levels of local E2 (through ERβ) and PGE2 in turn may further amplify COX-2 expression, which results in overexpression of steroidogenic genes, and continuous local production of E2 and PGE2 in endometriotic tissue. PGE2 increases intracellular cAMP levels via the receptors EP2 or EP4. Elevated cAMP upregulates SF-1 and enhances its binding to the promoter of steroidogenic genes, as well as PKA activation, resulting in the phosphorylation of CREB which facilitates its binding to a cAMP-response element (CRE) on the promoter region of the StAR, aromatase or some other steroidogenic genes,, and acts as an initiator to unfold the DNA-histone binding and then provides space for C/EBP binding to the promoter of these steroidogenic genes. PGE2-induced StAR promoter activity appears to be regulated by CREB and C/EBPβ in a cooperative manner in endometriotic stromal cells. PGE2 negatively regulates AMPK via the PKA signaling pathway, and CREB and related proteins are also the direct downstream targets for AMPK. AMPK is crucial for the activation of CREB via phosphorylation and there is a negative regulatory role of AMPK in the expression of CREB. CRTC2 is translocated into the nucleus, where it forms a transcription complex with CREB. AMPK can directly phosphorylate CRTC family members. In the absence of AMPK activity, CRTC2 is dephosphorylated and translocated to the nucleus and associates with CREB, and then increases target gene expression. Activated platelets also inhibit AMPK activation via downregulation the phosphorylation level of AMPK in HESCs (Qi et al., unpublished data), which can further activate the CREB binding to steroidogenic genes in HESCs. In addition, it reported that USF2 binds to the SF-1 promoter, and stimulates the expression of SF-1 and its target genes, and recent research has shown that FXR competes with CREB in binding the promoter region of CYP19A1, which results in the downregulation of aromatase expression. Progesterone induces the expression of epithelial HSD17B2 by activating stromal PR-B, which can mediate the formation of retinoid acid to bind to the promoter and thus activate HSD17B2. In endometriotic tissues, the decreased PR-B expression in stromal cells disrupts the paracrine action of progesterone. ERβ suppresses ERα and PR-B, leading to progesterone resistance and deficient inactivation of E2 in endometriotic lesions. Abbreviations used: AA: arachidonic acid, PGE2: prostaglandin E2, RA: retinoic acid, COX-2: cyclooxygenase-2, A: androstenedione, E1: estrone, E2: estradiol, P: progesterone, SF-1: steroidogenic factor-1, CREB: cAMP-response element-binding protein, StAR: steroidogenic acute regulatory, P450scc: cytochrome P450 side-chain cleavage, HSD3B2: 3-hydroxysteroid dehydrogenase type 2, P450c17: cytochrome P450 17α-hydroxylase/17, 20-lyase, HSD17B1: 17beta-hydroxysteroid dehydrogenase type 1, HSD17B 2: 17beta-hydroxysteroid dehydrogenase type 2. ER-α: Estrogen receptor-α; ER-β: Estrogen receptor-β. PR-B: progesterone receptor B, ERK: extracellular signal-regulated kinase, AMPK: AMP-Activated Protein Kinase, CRTC2: CREB-regulated transcription coactivator 2, C/EBPβ: CCAAT/enhancer binding protein β, USF2: Upstream stimulatory factor 2, FXR: Farnesoid X Receptor.
